MNXR199266: ultra-long-chain-mono-unsaturated-(3R)-3-hydroxyacyl-[acyl-carrier protein] hydro-lyase (ultra-long-chain mono-unsaturated trans-2-enoyl-[acyl-carrier protein]-forming)

Reaction: Ultra-long-chain mono-unsaturated (3R)-3-hydroxyacyl-[acyl-carrier protein] (MNXM1562566) = Ultra-long-chain mono-unsaturated trans-2-enoyl-[acyl-carrier protein] (MNXM1562567) + H2O (WATER)
Mass and charge balanced.
Compounds:
- Ultra-long-chain mono-unsaturated (3R)-3-hydroxyacyl-[acyl-carrier protein] (MNXM1562566; keggC:C22867), C5H8O2S*2, charge 0, SMILES [*]CC[C@@H](O)CC(=O)S[*]
- Ultra-long-chain mono-unsaturated trans-2-enoyl-[acyl-carrier protein] (MNXM1562567; keggC:C22868), C5H6OS*2, charge 0, SMILES [*]CC/C=C/C(=O)S[*]
- H2O (WATER; mnx:WATER), H2O, charge 0, SMILES [H]O[H]
EC numbers: 4.2.1.-

The same reaction in each source database:
- KEGG R13268 (ultra-long-chain-mono-unsaturated-(3R)-3-hydroxyacyl-[acyl-carrier protein] hydro-lyase (ultra-long-chain mono-unsaturated trans-2-enoyl-[acyl-carrier protein]-forming)): Ultra-long-chain mono-unsaturated (3R)-3-hydroxyacyl-[acyl-carrier protein] <=> Ultra-long-chain mono-unsaturated trans-2-enoyl-[acyl-carrier protein] + H2O
